Pathway figure: Krüppel-like factor 10 (KLF10) as a critical signaling mediator: Versatile functions in physiological and pathophysiological processes
Paper: Krüppel-like factor 10 (KLF10) as a critical signaling mediator: Versatile functions in physiological and pathophysiological processes. Hong-Yang Luo, et al. Genes Dis. 2023 May;10(3):915-930. PMC10308129, F7
Possible Homo sapiens genes, matched automatically to the figure's text: HDAC1, OIP5-AS1, KDM6A, DNMT1, KLF10, PTEN, LINC00641, ACVR1, INHBB

Caption: The roles of KLF10 in tumors and many other diseases. KLF10 can increase the expression of PTEN to blunt AKT activity, thereby inhibiting multiple myeloma (MM) and bladder cancer. In MM, microRNA-410 inhibits the expression of KLF10, which can be blocked by lncRNA OIP5-AS1 (see the pathway indicated by orange lines). KLF10 can also inhibit the activity of Wnt signaling to suppress MM. In bladder cancer, the inhibitory effect of miR-197–3p on KLF10 expression can be suppressed by LINC00641 (see the pathway indicated by green lines). KLF10 may promote DEN-induced liver cancer. KDM6A can transactivate the expression of Klf10, and in turn KLF10 can bind on KDM6A gene promoter to increase its expression, forming a positive feedback loop. Furthermore, KLF10 can recruit Dnmt1 to inhibit the expression of Nephrin and thus exacerbates diabetic nephropathy (see the pathway indicated by blue lines). Through recruiting HDAC1 to suppress the expression of SNAI2, KLF10 can inhibit TGFβ-induced epithelial-to-mesenchymal transition (EMT) to suppress cancer invasion. By decreasing the expression of MCP1, KLF10 can attenuate acute viral myocarditis (VMC). KLF10 can activate TGFβ/SMAD signaling pathway, and then stimulate the expression of collagen Ⅱ, Aggrecan, thereby alleviating intervertebral disc degeneration (IVDD). In osteoarthritis (OA), KLF10 can increase the expression of Axvr1 and decrease the expression of Inhbb and thus exacerbates OA. KLF10 can protect against cardiac hypertrophy in male mice. However, KLF10 may be not good for ameliorating heart infarction. KLF10 can be beneficial in promoting skin repairment.
